Xanthoxic acid
KEGG compound C13454

Properties
- Formula: C15H22O4
- Exact mass: 266.1518
- Mol weight: 266.33

Reactions
- Xanthoxin <=> Xanthoxic acid (R06955)
- Xanthoxic acid <=> Abscisate (R06956)

Pathways
- Carotenoid biosynthesis (map00906)

Cross-references
- PubChem: 586194
- ChEBI: 32303
- J-GLOBAL: J821.718A
